Enzyme: Transferred to 2.4.3.3
EC 2.4.99.3
Class: Transferases > Glycosyltransferases > Transferring other glycosyl groups

Comment
- Transferred entry: alpha-N-acetylgalactosaminide alpha-2,6-sialyltransferase. Now EC 2.4.3.3, alpha-N-acetylgalactosaminide alpha-2,6-sialyltransferase

History
- EC 2.4.99.3 created 1984, modified 1986, deleted 2022
